A drug

[Properties]
- Component: (Bictegravir | Bictegravir sodium), Emtricitabine, (Tenofovir alafenamide | Tenofovir alafenamide fumarate)

[Efficacy]
- Antiviral

[Diseases]
- HIV-1 infection

[Targets]
- HIV-1 reverse transcriptase
- HIV-1 integrase

[Pathways of the targets]
- Viral genome structure (ko03230)
- Viral replication (ko03240)
- Viral life cycle - HIV-1 (ko03250)

[Class]
- Antiviral
- DG03107  Anti-HIV agent

Name of this drug: Bictegravir, emtricitabine and tenofovir alafenamide
KEGG drug D11039
Also called: Biktarvy (TN)

[Classification]
- Anatomical Therapeutic Chemical (ATC) classification > J ANTIINFECTIVES FOR SYSTEMIC USE > J05 ANTIVIRALS FOR SYSTEMIC USE > J05A DIRECT ACTING ANTIVIRALS > J05AR Antivirals for treatment of HIV infections, combinations > J05AR20 Emtricitabine, tenofovir alafenamide and bictegravir
- USP drug classification > Antivirals > Anti-HIV Combinations > Bictegravir/ Emtricitabine/ Tenofovir Alafenamide
- Therapeutic category of drugs in Japan > 6  Agents against pathologic organisms and parasites > 62  Chemotherapeutics > 625  Antivirals > 6250  Antivirals
- Drug groups > Antiviral > DG03107  Anti-HIV agent
- Drug classes > Antiviral > DG03107  Anti-HIV agent
- Antimicrobials > Antivirals > Genome replication inhibitor > HIV integrase inhibitor
- New drug approvals in the USA [br08319.html] > New molecular entities and new therapeutic biological products
- New drug approvals in Europe [br08329.html] > European public assessment reports (EPAR) authorised medicine
- New drug approvals in Japan [br08318.html] > Drugs with new active ingredients
- New drug approvals in the USA, Europe and Japan [br08328.html] > Approval dates by FDA, EMA and PMDA

[Comment]
- Therapeutic category: 6250
- ATC code: J05AR20
- Product: D11039<JP/US>

[Cross-references]
- PubChem: 354339134
- » Japanese version   » Back
